PAX8 (paired box 8)
Signalling relations curated in SPIKE. Organism: Homo sapiens.

- Member of: PAX (family)
- Upstream: FOXI1 activates (+) PAX8 [Nissen 2003, PMID 12702667]
- Upstream: NOTCH1 activates (+) PAX8 [Jayasena 2008, PMID 18495817]
- Upstream: WNT1 activates (+) PAX8 [Jayasena 2008, PMID 18495817]
- Downstream: PAX8 regulates (effect not stated) TG by transcription regulation [Zannini 1992, PMID 1508216] [Fabbro 1998, PMID 9845675]
- Downstream: PAX8 regulates (effect not stated) TERT by transcription regulation [Chen 2008, PMID 18632625]
- Downstream: PAX8 regulates (effect not stated) WT1 by transcription regulation [Fraizer 1997, PMID 9388203] [Dehbi 1996, PMID 8861958]
- Downstream: PAX8 regulates (effect not stated) TPO by transcription regulation [Zannini 1992, PMID 1508216]
- Downstream: PAX8 regulates (effect not stated) SLC5A5 by transcription regulation [Chun 2004, PMID 15319451]
- Downstream: PAX8 regulates (effect not stated) GATA3 by transcription regulation [Grote 2006, PMID 16319112]
- Downstream: PAX8 regulates (effect not stated) BCL2 by transcription regulation [Hewitt 1997, PMID 9413150]
- Interacts with: ID2 [PMID 11134340]